oracine
organism not stated, Comparative Toxicogenomics Database, MeSH C103439

Oracine binds to protein:
- AKR1C3, CBR1 (PMID 25595226)
